CellDesigner () diagram of the insulin/IGF receptor signaling pathway
The PANTHER database of protein families, subfamilies, functions and pathways. Huaiyu Mi, et al. Nucleic Acids Res. 2005 Jan 1;33(Database Issue):D284-D288. PMC540032, F1

CellDesigner () diagram of the insulin/IGF receptor signaling pathway. Proteins (blue and brown boxes) are mapped onto PANTHER HMMs. Active forms (dashed-line boxes) and phosphorylated forms (small circles around the letter ‘P’) of proteins are clearly indicated in the diagram. Over 60 pathways (mostly signaling pathways) are currently available.

Possible Homo sapiens genes, matched automatically to the figure's text: NGF, INSR, IRS4, IRS1, IRS2, PTEN, PDK1, PDK2, MTOR
